Tricarboxylic acid cycle in Acinetobacter baumannii (strain AB0057)

Class: Carbohydrate metabolism

Sub-pathway: oxaloacetate from (S)-malate (quinone route)
Step 1 of 1: Probable malate:quinone oxidoreductase, gene mqo (AB57_1001), UniProt B7I894, EC 1.1.5.4
  (S)-malate + a quinone = a quinol + oxaloacetate [RHEA:46012]
  Cofactors: FAD
  Evidence for the pathway: by sequence model

Sub-pathway: succinate from succinyl-CoA (ligase route)
Step 1 of 1: Succinate--CoA ligase [ADP-forming] subunit beta, gene sucC (AB57_3123), UniProt B7I6T2, EC 6.2.1.5
  succinyl-CoA + ADP + phosphate => succinate + ATP + CoA [RHEA:17661]
  succinyl-CoA + GDP + phosphate => GTP + succinate + CoA [RHEA:22120]
  Cofactors: Mg(2+)
  Function: Succinyl-CoA synthetase functions in the citric acid cycle (TCA), coupling the hydrolysis of succinyl-CoA to the synthesis of either ATP or GTP and thus represents the only step of substrate-level phosphorylation in the TCA. The beta subunit provides nucleotide specificity of the enzyme and binds the substrate succinate, while the binding sites for coenzyme A and phosphate are found in the alpha subunit.
  Evidence for the pathway: by sequence model
